MIR6883 (Homo sapiens): relations recorded in Comparative Toxicogenomics Database

MIR6883 is affected by decabromodiphenyl ether [PMID 34166751].